ANK2 (Homo sapiens): relations recorded in Comparative Toxicogenomics Database
Gene-to-gene relations here were derived automatically, often by joining two papers through a shared chemical. They need not mean that one gene acts on the other.

ANK2 has its expression controlled by NOG [PMID 27188386].
ANK2 has its state changed by ABCB1 [PMID 25728017, 28903495]; ALAD [PMID 16341691, 19515364, 20510440, 28903495, 30025905, 30081045]; ALDH2 [PMID 28212632, 28903495]; BACH1 [PMID 28903495, 36096218]; GCLM [PMID 25728017, 28903495]; GSTT1 [PMID 25728017, 28903495]; HECTD4 [PMID 28212632, 28903495]; MT2A [PMID 22005883, 28903495]; MYL2 [PMID 28212632, 28903495]; SLC11A2 [PMID 25483413, 28903495]; SLC4A7 [PMID 17687451, 28903495]; STIM1 [PMID 24953315, 28903495]; TRPC1 [PMID 24953315, 28903495]; VDR [PMID 19515364, 20692022, 23433214, 28903495].
ANK2 is affected by 2,3,7,8-tetrachlorodibenzodioxine [PMID 11007951]; 2-palmitoylglycerol [PMID 37199045]; 8'-apo-beta,psi-caroten-8'-al [PMID 17034753]; Arsenic [PMID 25304211]; Bisphenol B [PMID 34186270]; FR900359 [PMID 37730182]; N(alpha)-methyl-L-tryptophan [PMID 31054353]; O-methyleugenol [PMID 32234424]; aflatoxin B1 [PMID 27153756, 30157460, 32234424]; all-trans-retinoic acid [PMID 21934132]; aristolochic acid A [PMID 33212167]; arsenite(3-) [PMID 22959463]; avobenzone [PMID 31016361]; benzo[a]pyrene [PMID 20106945, 21632981, 27901495]; benzo[e]pyrene [PMID 30157460]; beta-carotene [PMID 17034753]; bisphenol A [PMID 29275510, 30816183, 31601247, 32387340, 34186270, 37567409]; bisphenol F [PMID 34186270]; butanal [PMID 26079696]; cadmium atom [PMID 35301059]; caffeine [PMID 35688186]; cisplatin [PMID 22023808, 27392435]; cobalt dichloride [PMID 19376846]; cycloheximide [PMID 11007951]; cyclosporin A [PMID 20106945, 25562108, 27989131].
ANK2 is affected by daunorubicin [PMID 26537877, 28940058]; dioxygen [PMID 24236059]; dorsomorphin [PMID 27188386]; doxorubicin [PMID 26537877, 28940058, 29803840]; entinostat [PMID 26272509, 27188386]; ethyl methanesulfonate [PMID 23649840]; formaldehyde [PMID 23649840]; fulvestrant [PMID 31601247]; isotretinoin [PMID 20436886]; ivermectin [PMID 32959892]; lead(0) [PMID 28903495]; methapyrilene [PMID 30157460]; methyl methanesulfonate [PMID 23649840]; methylmercury chloride [PMID 28001369]; mitoxantrone [PMID 26537877, 28940058]; mono(2-ethylhexyl) phthalate [PMID 36695872]; paracetamol [PMID 29067470, 33387578]; perfluorononanoic acid [PMID 32588087]; phenobarbital [PMID 19084549]; quercetin [PMID 21632981]; sodium arsenite [PMID 25879800, 28589171]; sulforaphane [PMID 30529165, 31838189]; thimerosal [PMID 27188386]; trichostatin A [PMID 24935251]; triclosan [PMID 30510588].
ANK2 is affected by tris(2-butoxyethyl) phosphate [PMID 29024780]; valproic acid [PMID 23179753, 24383497, 26272509, 27188386, 29154799]; zoledronic acid [PMID 24714768].